MNXR201941: reaction in the MetaNetX namespace

Reaction: CDP (MNXM1102191) [side 1] + CTP (MNXM1103718) [side 2] = CDP (MNXM1102191) [side 2] + CTP (MNXM1103718) [side 1]
Mass and charge balanced. Transport between compartments.
Compounds:
- CDP (MNXM1102191; chebi:58069), C9H12N3O11P2, charge -3, SMILES NC1=NC(=O)N([C@@H]2O[C@H](COP(=O)([O-])OP(=O)([O-])[O-])[C@@H](O)[C@H]2O)C=C1
- CTP (MNXM1103718; chebi:37563), C9H12N3O14P3, charge -4, SMILES NC1=NC(=O)N([C@@H]2O[C@H](COP(=O)([O-])OP(=O)([O-])OP(=O)([O-])[O-])[C@@H](O)[C@H]2O)C=C1

The same reaction in each source database:
- Rhea 73599: CDP(in) + CTP(out) = CDP(out) + CTP(in)
